Regulation of Integrated Stress Response Signaling Pathway on Viral Infection and Viral Antagonism
The Regulation of Integrated Stress Response Signaling Pathway on Viral Infection and Viral Antagonism. Yongshu Wu, et al. Front Microbiol. 2021;12:814635. PMC8874136, F4

Antiviral response of the ISR during viral infection. PERK-eIF2α signaling suppresses viral replication through inducing IFN-I production and eIF2α phosphorylation-mediated translation attenuation with TGEV infection (orange color). PFV infection inhibits viral replication through PERK-mediated autophagy (green color). In addition, viral infection induces SGs formation through PKR-eIF2α phosphorylation and plays antiviral response, such as MNV, EV71, RSV, VV, TBEV, SINV, HIV, MeV, Adenovirus, HCV, EMCV, NDV, PV and SeV (red color). GCN2-eIF2α signaling inhibit viral replication upon SINV infection (blue color).
